Selenic Acid
Rattus norvegicus, Comparative Toxicogenomics Database, MeSH D064586

Selenic Acid results in decreased expression of mRNA:
- Ahr, Pon1 (PMID 23644946)

Selenic Acid deficiency results in decreased expression of mRNA:
- Ahr (PMID 23644946)

Selenic Acid affects the expression of mRNA:
- Mbp (PMID 22954530)

Selenic Acid deficiency results in increased activity of protein:
- Pon1 (PMID 23644946)

Interactions in context:
- Selenic Acid deficiency inhibits the reaction [3,4,5,3',4'-pentachlorobiphenyl results in increased expression of AHR mRNA] (PMID 23644946)
- Selenic Acid inhibits the reaction [3,4,5,3',4'-pentachlorobiphenyl results in increased expression of AHR mRNA] (PMID 23644946)
- Selenic Acid deficiency promotes the reaction [3,4,5,3',4'-pentachlorobiphenyl results in increased expression of CYP1A1 mRNA] (PMID 23644946)
- Selenic Acid promotes the reaction [3,4,5,3',4'-pentachlorobiphenyl results in increased expression of CYP1A1 mRNA] (PMID 23644946)
- Selenic Acid inhibits the reaction [Benzene affects the localization of and results in decreased activity of GUSB protein] (PMID 79528)
- Selenic Acid deficiency inhibits the reaction [3,4,5,3',4'-pentachlorobiphenyl results in increased expression of PON1 mRNA] (PMID 23644946)
- Selenic Acid deficiency promotes the reaction [3,4,5,3',4'-pentachlorobiphenyl results in increased activity of PON1 protein] (PMID 23644946)
- Selenic Acid inhibits the reaction [3,4,5,3',4'-pentachlorobiphenyl results in increased expression of PON1 mRNA] (PMID 23644946)

Effects on cell and tissue processes:
- [Selenic Acid deficiency co-treated with 3,4,5,3',4'-pentachlorobiphenyl] results in increased lipid catabolic process, in Liver (PMID 23644946)
- Selenic Acid deficiency inhibits the reaction [3,4,5,3',4'-pentachlorobiphenyl results in increased lipid catabolic process], in Serum (PMID 23644946)
- Selenic Acid deficiency results in decreased lipid catabolic process, in Serum (PMID 23644946)
- Selenic Acid inhibits the reaction [3,4,5,3',4'-pentachlorobiphenyl results in increased lipid catabolic process], in Serum (PMID 23644946)
- Selenic Acid results in decreased lipid catabolic process, in Serum (PMID 23644946)
